Pharmacogenomics and non-genetic factors affecting drug response in autism spectrum disorder in Thai and other populations: current evidence and future implications
Pharmacogenomics and non-genetic factors affecting drug response in autism spectrum disorder in Thai and other populations: current evidence and future implications. Mohitosh Biswas, et al. Front Pharmacol. 2023;14(NA). PMC10875059, F3

Metabolic pathway of aripiprazole

Candidate Homo sapiens genes, from OCR of the figure and alias matching: ABCB1, CYP3A4, CYP2D6
